Class: enzyme

Members:
1. INPP1: INPP1 (inositol polyphosphate-1-phosphatase)
2. INPP4A: INPP4A (inositol polyphosphate-4-phosphatase type I A)
3. INPP4B: INPP4B (inositol polyphosphate-4-phosphatase type II B)
4. INPP5A: INPP5A (inositol polyphosphate-5-phosphatase A)
5. INPP5B: INPP5B (inositol polyphosphate-5-phosphatase B)
6. INPP5D: INPP5D (inositol polyphosphate-5-phosphatase D)
7. INPP5E: INPP5E (inositol polyphosphate-5-phosphatase E)
8. INPP5J: INPP5J (inositol polyphosphate-5-phosphatase J)
9. INPP5K: INPP5K (inositol polyphosphate-5-phosphatase K)
10. INPPL1: INPPL1 (inositol polyphosphate phosphatase like 1)
11. OCRL: OCRL (OCRL inositol polyphosphate-5-phosphatase)
12. SYNJ1: SYNJ1 (synaptojanin 1)
13. SYNJ2: SYNJ2 (synaptojanin 2)

Target family: Inositol polyphosphate phosphatases